Pathway: L-phenylalanine degradation
Organism: Pseudomonas putida (strain ATCC 700007 / DSM 6899 / JCM 31910 / BCRC 17059 / LMG 24140 / F1)

Class: Amino-acid degradation

Sub-pathway: acetoacetate and fumarate from L-phenylalanine
Step 4 of 6: Homogentisate 1,2-dioxygenase, gene hmgA (Pput_4481), UniProt A5W8Z1, EC 1.13.11.5
  homogentisate + O2 = 4-maleylacetoacetate + H(+) [RHEA:15449]
  Cofactors: Fe cation
  Evidence for the pathway: by sequence model
